Caption: Biosynthetic pathway of rosin, rosavin and rosarin (György )
Paper: Biotransformation of cinnamyl alcohol to rosavins by non-transformed wild type and hairy root cultures of Rhodiola kirilowii. Marta Grech-Baran, et al. Biotechnol Lett. 2014;36(3):649-656. PMC3964300, F2
Pathway figure: Biosynthetic pathway of rosin, rosavin and rosarin (György )
